Organism: Homo sapiens

Complexes listed under this subunit:
1. [this subunit] x4 [PDB; PDB:3fk2]

Subunit: ARHGAP35